# Benzamil
KEGG compound C13751

## Properties
Formula: C13H14ClN7O
Exact mass: 319.0948
Mol weight: 319.75

## Cross-references
CAS: 2898-76-2
PubChem: 586340
NIKKAJI: J346.598E
